Pathway figure: Live yeast supplementation to gestating ewes improves bioactive molecule composition in colostrum with no impact on its bacterial composition and beneficially affects immune status of the offspring
Paper: A live yeast supplementation to gestating ewes improves bioactive molecule composition in colostrum with no impact on its bacterial composition and beneficially affects immune status of the offspring. Lysiane Dunière, et al. J Nutr Sci. 2022;11:e5. PMC8889232, F8

Caption: Biosynthetic pathway of sialyl-oligosaccharides with compounds observed in a significantly higher concentration in the colostrum of C (green) and SC (red) ewes at T5h. 3′ and 6′ indicates the position of the sialyl group on the OS.
